Pathway figure: Sirtuins as regulators of metabolism and healthspan
Paper: Sirtuins as regulators of metabolism and healthspan. Riekelt H. Houtkooper, et al. Nat Rev Mol Cell Biol. ;13(4):225-238. PMC4872805, F1
Candidate Homo sapiens genes, from OCR of the figure and alias matching: CDK1, SIRT1, NCOR1, FOXO1, PPARA, CD38, PARP2, HIC1
Candidate Mus musculus genes, from OCR of the figure and alias matching: Cdk1, Sirt1, Ncor1, Foxo1, Ppara, nr, Cd38, H3, Parp2, Hic1

Caption: a | Various transcription factors regulate sirtuin expression. FOXO1, PPARα, PPARβ/δ and CREB enhance SIRT1 (in green), whereas PPARγ, ChREBP, PARP2 and HIC1 repress SIRT1 expression (in red). Only CREB, ChREBP and PARP2 were also shown to possess this activity in vivo. Sirt1 expression is also repressed by the miRNAs miR-34a and miR-199a. b | Reversible post-translational modifications affect SIRT1 activity. The cyclinB/Cdk1 complex phosphorylates (P) SIRT1 thereby allowing cell cycle progression. Activation of JNK by reactive oxygen species (ROS) results in SIRT1 phosphorylation and subsequent deacetylation of histone H3, but not p53. Genotoxic stress, for instance by UV light or H2O2 exposure, results in desumoylation of SIRT1, inactiving it. Sumoylation (sumo) by a yet unidentified enzyme activates SIRT1. c | Complex formation with other proteins influences SIRT1 enzymatic activity. A complex of NCoR1 and SIRT1 blocks the transcriptional activity of PPARγ. Genotoxic and metabolic (high-fat diet) stress induce DBC1-SIRT1 complex formation, by which DBC1 inactivates SIRT1. Fasting relieves this inactivation. The LSD1-SIRT1 complex represses Notch target gene expression by demethylation and deacetylation of specific histones, but is derepressed by activation of the Notch pathway. Complex formation with AROS activates SIRT1. d | Controlling the levels of the cofactor NAD+ governs SIRT1 function. NAD+ levels are increased by providing precursors nicotinic acid (NA), nicotinamide (NAM) or nicotinamide riboside (NR), inhibiting its breakdown by means of PARP or CD38 inhibition, or by AMPK activation following energy stress or treatment with the AMPK activator resveratrol. Increased NAD+ levels subsequently lead to sirtuin activation.
